MIBiG BGC0002988: 24-Lumooligomycin B, 4-Lumooligomycin B, 6-Lumooligomycin B, 40-Homooligomycin B and 1 more

Organism: Streptomyces sp. FXY-T5 (NCBI taxon 3064901)
Biosynthetic class: PKS, Type I (ketide length 17; cyclases OlmO)
Locus: CP132975.1, positions 1486131-1614060. Evidence linking the locus to the compound: Knock-out studies [doi:10.1021/acs.jafc.3c06307]; Correlation of genomic and metabolomic data [doi:10.1021/acs.jafc.3c06307]; Homology-based prediction [doi:10.1021/acs.jafc.3c06307]
Annotation: completeness unknown, quality high, entry pending.

Compounds
24-Lumooligomycin B: C44H69O12, 790.4867 Da; class Cyclic polyketide; SMILES [H]C([C@@H](C[H])[C@H](O)[C@](O)(C)C([C@H]([C@H](O)[C@@H](C)C([C@@H](C)[C@H](O)[C@H](/C=C/1)C)=O)C)=O)/C=C/C=C/[C@H](CC)CC[C@H](O[C@@](C(C[C@H](C)[C@@H]2C[C@H](O)C)=O)(O2)[C@H]3C)C([H])[C@H]3OC1=O; structure evidence: NMR [doi:10.1021/acs.jafc.3c06307]
4-Lumooligomycin B: C44H69O12, 790.4867 Da; class Cyclic polyketide; SMILES [H]C([C@@H](C[H])[C@H](O)[C@](O)(C)C([C@H]([C@H](O)[C@@H](C)C(C([H])[C@H](O)C(/C=C/1)[H])=O)C)=O)/C=C/C=C/[C@H](CC)CC[C@H](O[C@]2(C(C[C@H](C)[C@H](C[C@H](O)C)O2)=O)[C@H]3CC)[C@@H](C)[C@H]3OC1=O; structure evidence: NMR [doi:10.1021/acs.jafc.3c06307]
6-Lumooligomycin B: C44H70O12, 790.4867 Da; class Cyclic polyketide; SMILES [H]C([C@@H](CC)[C@H](O)[C@](O)(C)C([C@H]([C@H](O)[C@@H](C)C(C([H])[C@H](O)[C@H](/C=C/1)C)=O)C)=O)/C=C/C=C/[C@H](CC)CC[C@H](O[C@]2(C(C[C@H](C)[C@H](C[C@H](O)C)O2)=O)C3)[C@@H](C)[C@H]3OC1=O; structure evidence: NMR [doi:10.1021/acs.jafc.3c06307]
40-Homooligomycin B: C46H73O12, 818.5180 Da; class Cyclic polyketide; SMILES [H]C([C@@H](CC)[C@H](O)[C@](O)(C)C([C@H]([C@H](O)[C@@H](C)C([C@@H](C)[C@H](O)[C@H](/C=C/1)C)=O)C)=O)/C=C/C=C/[C@H](CC)CC[C@H](O[C@]2(C(C[C@H](C)[C@H](C[C@H](O)C)O2)=O)[C@H]3C)[C@@H](C)[C@H]3OC1=O; structure evidence: NMR [doi:10.1021/acs.jafc.3c06307]
15-Hydroxy-oligomycin B: C45H72O13, 820.4973 Da; class Cyclic polyketide; SMILES O[C@H]([C@@H](C[H])[C@H](O)[C@](O)(C)C([C@H]([C@H](O)[C@@H](C)C([C@@H](C)[C@H](O)[C@H](/C=C/1)C)=O)C)=O)/C=C/C=C/[C@H](CC)CC[C@H](O[C@]2(C(C[C@H](C)[C@H](C[C@H](O)C)O2)=O)[C@H]3C)[C@@H](C)[C@H]3OC1=O; structure evidence: NMR [doi:10.1021/acs.jafc.3c06307]

Genes, in cluster order
Q7C01_06985 (WMD04149.1; 377 aa, + strand): LCP family protein
rpmE (Q7C01_06990, WMD04150.1; 73 aa, + strand): 50S ribosomal protein L31
prfA (Q7C01_06995, WMD04151.1; 358 aa, + strand): peptide chain release factor 1
prmC (Q7C01_07000, WMD04152.1; 281 aa, + strand): peptide chain release factor N(5)-glutamine methyltransferase. EC 2.1.1.297
Q7C01_07005 (WMD04153.1; 215 aa, + strand): L-threonylcarbamoyladenylate synthase. EC 2.7.7.87
Q7C01_07010 (WMD04154.1; 226 aa, + strand): low molecular weight phosphatase family protein
glyA (Q7C01_07015, WMD04155.1; 412 aa, + strand): serine hydroxymethyltransferase. predicted role: biosynthetic, additional; domains DegT_DnrJ_EryC1; EC 2.1.2.1
Q7C01_07020 (WMD04156.1; 444 aa, + strand): MraY family glycosyltransferase. predicted role: biosynthetic, additional; domains Glycos_transf_4; EC 2.7.8.-
Q7C01_07025 (WMD04157.1; 379 aa, - strand): methylmalonyl-CoA mutase family protein
Q7C01_07030 (WMD04158.1; 303 aa, - strand): metallophosphoesterase
Q7C01_07035 (WMD04159.1; 252 aa, + strand): alpha/beta fold hydrolase. predicted role: biosynthetic, additional; domain order Thioesterase
Q7C01_07040 (WMD04160.1; 934 aa, + strand): AAA family ATPase. predicted role: regulatory
Q7C01_07045 (WMD04161.1; 942 aa, + strand): AAA family ATPase. predicted role: regulatory
Q7C01_07050 (WMD04162.1; 398 aa, + strand): cytochrome P450. predicted role: biosynthetic, additional; domains p450
Q7C01_07055 (WMD04163.1; 6143 aa, + strand): SDR family NAD(P)-dependent oxidoreductase. predicted role: biosynthetic; domain order PKS_KS(Hybrid-KS) - PKS_AT - ACP - PKS_KS(Modular-KS) - PKS_AT - PKS_KR - PKS_PP - PKS_KS(Modular-KS) - PKS_AT - PKS_KR - PKS_PP - PKS_KS(Modular-KS) - PKS_AT - PKS_DH - PKS_ER - PKS_KR - PKS_PP - PKS_Docking_Cterm
Q7C01_07060 (862 aa, + strand): type I polyketide synthase. predicted role: biosynthetic; domain order PKS_Docking_Nterm - PKS_KS(Modular-KS) - PKS_AT
Q7C01_07065 (WMD04164.1; 3724 aa, + strand): SDR family NAD(P)-dependent oxidoreductase. predicted role: biosynthetic; domain order PKS_KR - ACP - PKS_KS(Modular-KS) - PKS_AT - PKS_KR - ACP - PKS_KS(Modular-KS) - PKS_AT - PKS_DH - PKS_KR - PKS_PP - PKS_Docking_Cterm
Q7C01_07070 (WMD04165.1; 3931 aa, + strand): SDR family NAD(P)-dependent oxidoreductase. predicted role: biosynthetic; domain order PKS_Docking_Nterm - PKS_KS(Modular-KS) - PKS_AT - PKS_DH - PKS_ER - PKS_KR - PKS_PP - PKS_KS(Modular-KS) - PKS_AT - PKS_DH - PKS_KR - ACP - PKS_Docking_Cterm
Q7C01_07075 (WMD04166.1; 4668 aa, + strand): SDR family NAD(P)-dependent oxidoreductase. predicted role: biosynthetic; domain order PKS_KS(Modular-KS) - PKS_AT - PKS_KR - PKS_PP - PKS_KS(Modular-KS) - PKS_AT - PKS_KR - ACP - PKS_KS(Modular-KS) - PKS_AT - PKS_KR - PKS_PP - PKS_Docking_Cterm
Q7C01_07080 (WMD04167.1; 3617 aa, + strand): type I polyketide synthase. predicted role: biosynthetic; domain order PKS_Docking_Nterm - PKS_KS(Modular-KS) - PKS_AT - PKS_KR - ACP - PKS_KS(Modular-KS) - PKS_AT - PKS_DH - PKS_KR - PKS_PP - Thioesterase
Q7C01_07085 (WMD04168.1; 404 aa, - strand): cytochrome P450. predicted role: biosynthetic, additional; domains p450
Q7C01_07090 (WMD04169.1; 1862 aa, - strand): type I polyketide synthase. predicted role: biosynthetic; domain order PKS_Docking_Nterm - PKS_KS(Modular-KS) - PKS_AT - PKS_DH - PKS_KR - PKS_PP - PKS_Docking_Cterm
Q7C01_07095 (WMD04170.1; 3913 aa, - strand): SDR family NAD(P)-dependent oxidoreductase. predicted role: biosynthetic; domain order PKS_Docking_Nterm - PKS_KS(Modular-KS) - PKS_AT - PKS_DH - PKS_KR - PKS_PP - PKS_KS(Modular-KS) - PKS_AT - PKS_DH - PKS_ER - PKS_KR - ACP - PKS_Docking_Cterm
Q7C01_07100 (WMD04171.1; 167 aa, + strand): NlmOI
ccrA (Q7C01_07105, WMD04172.1; 448 aa, + strand): crotonyl-CoA carboxylase/reductase. predicted role: biosynthetic, additional; domain order PKS_ER; EC 1.3.1.85
Q7C01_07110 (WMD04173.1; 316 aa, + strand): 3-hydroxybutyryl-CoA dehydrogenase. predicted role: biosynthetic, additional
Q7C01_07115 (WMD04174.1; 137 aa, + strand): hypothetical protein
atpB (Q7C01_07120, WMD09975.1; 264 aa, + strand): F0F1 ATP synthase subunit A. EC 7.1.2.2
Q7C01_07125 (WMD04175.1; 82 aa, + strand): F0F1 ATP synthase subunit C
Q7C01_07130 (WMD04176.1; 183 aa, + strand): F0F1 ATP synthase subunit B. EC 7.1.2.2
Q7C01_07135 (WMD04177.1; 271 aa, + strand): F0F1 ATP synthase subunit delta. EC 7.1.2.2
atpA (Q7C01_07140, WMD04178.1; 529 aa, + strand): F0F1 ATP synthase subunit alpha. EC 7.1.2.2
Q7C01_07145 (WMD04179.1; 305 aa, + strand): F0F1 ATP synthase subunit gamma. EC 7.1.2.2
atpD (Q7C01_07150, WMD04180.1; 478 aa, + strand): F0F1 ATP synthase subunit beta. EC 7.1.2.2
Q7C01_07155 (WMD04181.1; 125 aa, + strand): F0F1 ATP synthase subunit epsilon. EC 7.1.2.2
Q7C01_07160 (WMD04182.1; 148 aa, + strand): DUF2550 domain-containing protein
Q7C01_07165 (WMD04183.1; 607 aa, - strand): glycoside hydrolase family 18 chitinase
Q7C01_07170 (WMD04184.1; 213 aa, - strand): response regulator transcription factor. predicted role: regulatory
Q7C01_07175 (WMD04185.1; 397 aa, - strand): histidine kinase. predicted role: regulatory
Q7C01_07180 (WMD04186.1; 193 aa, + strand): hypothetical protein
Q7C01_07185 (WMD04187.1; 62 aa, + strand): DUF5708 family protein
Q7C01_07190 (WMD04188.1; 190 aa, - strand): cob(I)yrinic acid a,c-diamide adenosyltransferase. EC 2.5.1.17
Q7C01_07195 (WMD09976.1; 247 aa, - strand): ABC transporter permease. predicted role: transport
Q7C01_07200 (WMD04189.1; 260 aa, - strand): ATP-binding cassette domain-containing protein. predicted role: transport
Q7C01_07205 (WMD04190.1; 213 aa, + strand): TetR/AcrR family transcriptional regulator. predicted role: regulatory

References: doi:10.1021/acs.jafc.3c06307